Relations of Homo sapiens CNN2P4 in Comparative Toxicogenomics Database, through Pathway Commons

CNN2P4 is affected by sodium arsenite [PMID 34032870].